Richards2016 - Genome-scale metabolic reconstruction of Methanococcus maripaludis (iMR539) (BioModels BIOMD0000001099): Tetrahydromethanopterin Biosynthesis
Organism: Methanococcus maripaludis
16 reactions and 7 genes.

1. MptA
   H2O + GTP => H+ + Formate + PPi + 7,8-dihydronepterin 2' :3'-cyclicphosphate  (cytosol)
   Genes: MMP0034

2. 7,8-dihydronepterin 2' :3'-cyclicphosphate hydrolase
   H2O + 7,8-dihydronepterin 2' :3'-cyclicphosphate => Dihydroneopterin phosphate  (cytosol)
   Genes: MMP0230

3. Dihydroneopterin monophosphate dephosphorylase, EC 3.6.1.-
   H2O + Dihydroneopterin phosphate <=> H+ + Phosphate + Dihydroneopterin  (cytosol)

4. Dihydroneopterin aldolase, EC 4.1.2.25
   Dihydroneopterin <=> 6-hydroxymethyl dihydropterin + Glycolaldehyde  (cytosol)
   Genes: MMP0243

5. ATP:2-amino-4-hydroxy-6-hydroxymethyl-7,8-dihydropteridine, EC 2.7.6.3
   ATP + 6-hydroxymethyl dihydropterin <=> AMP + 2-Amino-4-hydroxy-6-hydroxymethyl-7-8-dihydropteridinediphosphate  (cytosol)
   Genes: MMP0579

6. 7,8 dihydropteroate synthase (methanopterin)
   2-Amino-4-hydroxy-6-hydroxymethyl-7-8-dihydropteridinediphosphate + 4-(B-D-ribofuranosyl)aminobenzene 5'-phosphate <=> PPi + 7,8-dihydropterin-6-ylmethyl-4-(B-D-ribofuranosyl) aminobenzene 5'-phosphate  (cytosol)

7. Tetrahydromethanopterin synthase
   H2O + 2 NADH + 2 ATP + 2 S-Adenosyl-L-methionine + PRPP + 7,8-dihydropterin-6-ylmethyl-4-(B-D-ribofuranosyl) aminobenzene 5'-phosphate + (S)-2-Hydroxyglutarate <=> Phosphate + 2 NAD + 2 ADP + 2 PPi + 2 S-Adenosyl-homocysteine + H4MPT  (cytosol)

8. (S)-alpha-hydroxyglutarate dehydrogenase, EC 1.1.1.399, 1.1.1.95
   H+ + NADH + 2-Oxoglutarate <=> NAD + (S)-2-Hydroxyglutarate  (cytosol)

9. ADTH synthase
   L-Aspartate4-semialdehyde + 6-deoxy-5-ketofructose 1-phosphate => 2-amino-2,3,7-trideoxy-D-lyxo-hept-6-ulosonate[c0] + Hydroxypyruvaldehyde phosphate  (cytosol)
   Genes: MMP0686

10. ADTH oxidoreductase
   H+ + H2O + NAD + 2-amino-2,3,7-trideoxy-D-lyxo-hept-6-ulosonate[c0] <=> 5-Dehydroquinate + NADH + NH3  (cytosol)
   Genes: MMP0006

11. 3-dehydroquinate aminotransferase
   5-Dehydroquinate + NH3 <=> H+ + H2O + 4-Amino-3-Dehydroquinate[c0]  (cytosol)

12. 4-aminodehydroshikimate synthase
   4-Amino-3-Dehydroquinate[c0] <=> H2O + 4-Amino-3-Dehydroshikimate[c0]  (cytosol)

13. 4-aminoshikimate dehydrogenase
   H+ + NADH + 4-Amino-3-Dehydroshikimate[c0] <=> NAD + 4-Aminoshikimate[c0]  (cytosol)

14. 4-aminoshikimate dehydratase
   4-Aminoshikimate[c0] <=> H2O + 4-amino-3-hydroxycyclohexa-1,5-diene-1-carboxylate[c0]  (cytosol)

15. 4-aminobenzoic acid synthase
   4-amino-3-hydroxycyclohexa-1,5-diene-1-carboxylate[c0] <=> H2O + ABEE  (cytosol)

16. beta-ribofuranosylaminobenzene 5'-phosphate synthase
   PRPP + ABEE <=> CO2 + PPi + 4-(B-D-ribofuranosyl)aminobenzene 5'-phosphate  (cytosol)
   Genes: MMP0279